Reaction: L-dehydroascorbate lactonohydrolase
KEGG reaction R04785

Equation
Dehydroascorbate + H2O <=> (4R,5S)-4,5,6-Trihydroxy-2,3-dioxohexanoate

Compounds
H2O (C00001, H2O)
(4R,5S)-4,5,6-Trihydroxy-2,3-dioxohexanoate (C04575, C6H8O7)
Dehydroascorbate (C05422, C6H6O6)

Substrate-product pairs
(4R,5S)-4,5,6-Trihydroxy-2,3-dioxohexanoate / Dehydroascorbate (RC00765)

Pathways
Ascorbate and aldarate metabolism (map00053)
Metabolic pathways (map01100)

Enzymes
gluconolactonase (EC 3.1.1.17)

Cross-references
RHEA: 70302
